bisphenol S
Cyprinus carpio, Comparative Toxicogenomics Database, MeSH C543008

Bisphenol S results in increased expression of mRNA:
- CXCL8, ESR1, ESR2B, IFNG1, IL10, IL11, IL12A, IL1B, IL6, TNFA (PMID 29261303)
- CXCL8A, IRAK1, IRF7, MAPK1, PTGS2A, TRAF1, TRAF6 (PMID 32147374)

Bisphenol S results in increased activity of protein:
- CASP3 (PMID 29261303)

Bisphenol S results in increased expression of protein:
- NOS2 (PMID 29261303)

Bisphenol S results in decreased expression of mRNA:
- PIK3CA (PMID 32147374)

Interactions in context:
- bisphenol S promotes the reaction [Lipopolysaccharides results in increased expression of CXCL8 mRNA] (PMID 29261303)
- Fulvestrant inhibits the reaction [bisphenol S results in increased expression of CXCL8 mRNA] (PMID 29261303)
- Lipopolysaccharides promotes the reaction [bisphenol S results in increased expression of CXCL8 mRNA] (PMID 29261303)
- Fulvestrant inhibits the reaction [bisphenol S results in increased expression of ESR1 mRNA] (PMID 29261303)
- [bisphenol S results in increased susceptibility to Lipopolysaccharides] which results in increased expression of IFNG1 mRNA (PMID 29261303)
- Lipopolysaccharides promotes the reaction [bisphenol S results in increased expression of IFNG1 mRNA] (PMID 29261303)
- [bisphenol S results in increased susceptibility to Lipopolysaccharides] which results in increased expression of IL10 mRNA (PMID 29261303)
- Fulvestrant inhibits the reaction [bisphenol S results in increased expression of IL10 mRNA] (PMID 29261303)
- Lipopolysaccharides promotes the reaction [bisphenol S results in increased expression of IL10 mRNA] (PMID 29261303)
- bisphenol S promotes the reaction [Lipopolysaccharides results in increased expression of IL11 mRNA] (PMID 29261303)
- Lipopolysaccharides promotes the reaction [bisphenol S results in increased expression of IL11 mRNA] (PMID 29261303)
- bisphenol S promotes the reaction [Lipopolysaccharides results in increased expression of IL12A mRNA] (PMID 29261303)
- Lipopolysaccharides promotes the reaction [bisphenol S results in increased expression of IL12A mRNA] (PMID 29261303)
- bisphenol S promotes the reaction [Lipopolysaccharides results in increased expression of IL1B mRNA] (PMID 29261303)
- Fulvestrant inhibits the reaction [bisphenol S results in increased expression of IL1B mRNA] (PMID 29261303)
- Lipopolysaccharides promotes the reaction [bisphenol S results in increased expression of IL1B mRNA] (PMID 29261303)
- bisphenol S promotes the reaction [Lipopolysaccharides results in increased expression of IL6 mRNA] (PMID 29261303)
- Lipopolysaccharides promotes the reaction [bisphenol S results in increased expression of IL6 mRNA] (PMID 29261303)
- bisphenol S promotes the reaction [Lipopolysaccharides results in increased expression of TNFA mRNA] (PMID 29261303)
- Lipopolysaccharides promotes the reaction [bisphenol S results in increased expression of TNFA mRNA] (PMID 29261303)

Effects on cell and tissue processes:
- bisphenol S affects cell redox homeostasis, in Head Kidney, Macrophages, Cells, Cultured (PMID 29261303)
- [bisphenol S affects cell redox homeostasis] which results in increased abundance of Antioxidants, in Head Kidney, Macrophages, Cells, Cultured (PMID 29261303)
- bisphenol S results in decreased defense response to Gram-negative bacterium, in Head Kidney, Macrophages, Cells, Cultured (PMID 29261303)
- bisphenol S results in increased negative regulation of lysozyme activity, in Head Kidney, Macrophages, Cells, Cultured (PMID 29261303)
- bisphenol S results in increased negative regulation of phagocytosis, in Head Kidney, Macrophages, Cells, Cultured (PMID 29261303)
- bisphenol S results in increased positive regulation of apoptotic DNA fragmentation, in Head Kidney, Macrophages, Cells, Cultured (PMID 29261303)
- bisphenol S results in increased positive regulation of nitric oxide biosynthetic process, in Head Kidney, Macrophages, Cells, Cultured (PMID 29261303)
- bisphenol S results in increased positive regulation of nitric-oxide synthase activity, in Head Kidney, Macrophages, Cells, Cultured (PMID 29261303)
- bisphenol S results in increased positive regulation of reactive oxygen species biosynthetic process, in Head Kidney, Macrophages, Cells, Cultured (PMID 29261303)
- [bisphenol S results in increased positive regulation of reactive oxygen species biosynthetic process] which results in increased abundance of Hydroxyl Radical, in Head Kidney, Macrophages, Cells, Cultured (PMID 29261303)
